Organism: Oenococcus oeni PSU-1
Source: RegPrecise 3
Regulator type: Transcription factor
Regulation mode: repressor
Size: 3 genes in 1 operons
Method: comparative genomics reconstruction; positions are relative to the first gene's start codon

Regulated operons:
- treP-treP-treA. Site: AAAGTTGTACGTACAAGTGA at -31 (score 5.5). Genes: treP (OEOE_1342): Trehalose-specific PTS system, EIIABC component (EC 2.7.1.69); treP (OEOE_1341): Trehalose-specific PTS system, EIIABC component (EC 2.7.1.69); treA (OEOE_1340): Trehalose-6-phosphate hydrolase (EC 3.2.1.93).

Regulon: TreR regulon
Biological process: Trehalose utilization
Effector: Trehalose-6-phosphate
Regulator family: GntR/Others
Regulator locus tag: OEOE_1339
Regulog: TreR - Lactobacillaceae
